Possible Homo sapiens genes, matched automatically to the figure's text: SLC2A4, PIK3CA, PIK3CB, PIK3CD, PIK3CG, PIK3R3, PIK3R4, PIK3R5, PIK3R6, PIK3R1, PIK3R2, AKT1, AKT2, AKT3, GABPA, NFE2L2, GNAS, GNAL

Caption: The possible molecular signaling pathway for the exosomes-like nanoparticles in mung bean sprouts against diabetic effects
Paper: Natural exosomes-like nanoparticles in mung bean sprouts possesses anti-diabetic effects via activation of PI3K/Akt/GLUT4/GSK-3β signaling pathway. Chengxun He, et al. J Nanobiotechnology. 2023;21:349. PMC10536756, F10
Pathway figure: Natural exosomes-like nanoparticles in mung bean sprouts possesses anti-diabetic effects via activation of PI3K/Akt/GLUT4/GSK-3B signaling pathway
